Subunit: Q7Z3Y4
Organism: Homo sapiens

Complexes listed under this subunit:
- Q7Z3Y4 x2 [PDB; PDB:6mh2]
- Q7Z3Y4, S6C4R2 [PDB; PDB:4pub]
- Q7Z3Y4 x2, V9HW68 x2 [PDB; PDB:6my5, PDB:6mxr, PDB:6my4, PDB:6mxs]